Digitonin
Homo sapiens, Comparative Toxicogenomics Database, MeSH D004072

Digitonin results in decreased expression of protein:
- HIF1A (PMID 34717917)

Interactions in context:
- Digitonin inhibits the reaction [[ETV2 protein co-treated with GATA2 protein] results in decreased expression of CDH5 protein] (PMID 31404653)
- Digitonin inhibits the reaction [[ETV2 protein co-treated with GATA2 protein] results in increased expression of SPN protein] (PMID 31404653)
- Digitonin inhibits the reaction [SLC22A2 protein results in increased uptake of 4-(4-dimethylaminostyryl)-1-methylpyridinium] (PMID 21599003)

Effects on cell and tissue processes:
- Digitonin results in increased cell death, in Hep G2 Cells (PMID 28531190)
- Digitonin results in increased cell death, in HEK293 Cells (PMID 28531190)
- Digitonin results in increased cell death, in Myeloid Progenitor Cells (PMID 31404653)
- Digitonin results in increased cell death, in Neurons, Cell Line, Tumor (PMID 34029635)
- Digitonin results in decreased cellular metabolic process, in HEK293 Cells (PMID 28531190)
- Digitonin results in decreased cellular metabolic process, in Hep G2 Cells (PMID 28531190)
- Digitonin results in decreased cellular metabolic process, in Neurons, Cell Line, Tumor (PMID 34029635)
- Digitonin inhibits the reaction [[ETV2 protein co-treated with GATA2 protein] results in increased endothelial to hematopoietic transition], in Pluripotent Stem Cells (PMID 31404653)
- Digitonin results in increased mitochondrial depolarization, in Myeloid Progenitor Cells (PMID 31404653)
- Digitonin results in increased negative regulation of cell population proliferation, in Hep G2 Cells (PMID 29933105)
- Digitonin results in increased positive regulation of membrane permeability, in Erythrocyte Membrane (PMID 29803841)
